MNXR166381: vitamin D3 24-hydroxylase

Reaction: 2 reduced [adrenodoxin] (MNXM1091352) + calcitriol (MNXM1370932) + O2 (MNXM735438) = 2 oxidized [adrenodoxin] (MNXM1091353) + calcitetrol (MNXM1104507) + H2O (WATER)
Not balanced or not checked.
EC numbers: 1.14.15.16 (vitamin D3 24-hydroxylase)

The same reaction in each source database:
- Rhea 24964: calcitriol + 2 reduced [adrenodoxin] + O2 + 2 H(+) = calcitetrol + 2 oxidized [adrenodoxin] + H2O
